Organism: Saccharomyces cerevisiae S288C
Source: YHTP2008, clusters from affinity purification and mass spectrometry

Subunits:
1. MMS21
2. NSE4

Related known complex: Smc5-Smc6 Complex

Complex: High-throughput cluster 257